A KEGG ortholog group

The ortholog described above: small nucleolar RNA SNR65
KEGG ortholog K14891
Symbol: SNR65

## Genes in model organisms
* Saccharomyces cerevisiae (budding yeast): SNR65
* Arabidopsis thaliana (thale cress): AT1G05993
